Class: ligand-gated ion channel

Ligands:
- Endogenous: H+ (activator, non-selective; pEC50 5.1-6.2; human; ASIC1b)
- Endogenous: H+ (activator, non-selective; pEC50 6.2-6.8; human; ASIC1a)
- Approved drug: amiloride (channel blocker, non-selective; pIC50 5.0; human; ASIC1a)
- Approved drug: amiloride (channel blocker, non-selective; pIC50 4.7; human; ASIC1b; PMID 9062189)
- Approved drug: flurbiprofen (channel blocker, non-selective; pIC50 3.5; rat; ASIC1a; PMID 11588175)
- Approved drug: ibuprofen (channel blocker, non-selective; pIC50 3.5; human; ASIC1a; PMID 11588175, 28949138)
- Approved drug: nafamostat (channel blocker, non-selective; pIC50 4.9; human; ASIC1a; PMID 17826743)
- 6-iodoamiloride (channel blocker; pIC50 7.1; human; ASIC1a; PMID 37260417)
- A-317567 (channel blocker, non-selective; pIC50 5.7; rat; ASIC1a; PMID 16061325)
- ASC06-IgG1 (channel blocker, inhibition; pIC50 7.1; human; ASIC1a; PMID 30042215)
- JNJ-67869386 (channel blocker; pIC50 7.5; human; ASIC1a @pH6.0; PMID 33564124)
- JNJ-799760 (channel blocker; pIC50 7.6; human; ASIC1a @pH6.0; PMID 33564124)
- NS383 (channel blocker; pIC50 6.4; human; ASIC1a @pH6.5; PMID 26663905)
- Pb2+ (channel blocker, non-selective; pIC50 5.8; human; ASIC1b)
- Pb2+ (channel blocker, non-selective; pIC50 5.4; human; ASIC1a; PMID 16319075)
- Pi-hexatoxin-Hi1a (channel blocker; pIC50 9.3; human; ASIC1a; PMID 28320947)
- Pi-theraphotoxin-Hm3a (channel blocker; pIC50 8.5; human; ASIC1a; PMID 28327374)
- Zn2+ (channel blocker, non-selective; pIC50 8.2; human; ASIC1a; PMID 15470133)
- benzamil (channel blocker, non-selective; pIC50 5.0; human; ASIC1a; PMID 9062189)
- compound 3b [PMID: 34097384] (channel blocker; pIC50 6.4; human; ASIC1a @pH6.0; PMID 34097384)
- compound 5b [PMID: 25974655] (channel blocker; pIC50 7.6; human; ASIC1a @pH6.7; PMID 25974655)
- compound 5b [PMID: 25974655] (channel blocker; pIC50 5.2; human; ASIC1a @pH5.0; PMID 25974655)
- diminazene (channel blocker; pIC50 6.5; human; ASIC1a & ASIC1b; PMID 29134638, 29782492, 29025967)
- ethylisopropylamiloride (channel blocker, non-selective; pIC50 5.0; human; ASIC1a; PMID 9062189)
- mambalgin-1 (channel blocker; pIC50 7.0; human; ASIC1b; PMID 23624383)
- mambalgin-1 (channel blocker; pIC50 7.3; human; ASIC1a; PMID 23034652)
- psalmotoxin 1 (channel blocker, non-selective; pIC50 9.0; human; ASIC1a; PMID 10829030)
- [125I]psalmotoxin 1 (non-selective; pKd 9.7; human; ASIC1a; PMID 16284080)

Target: ASIC1
Family: Acid-sensing (proton-gated) ion channels (ASICs)
Genes: human ASIC1; mouse Asic1; rat Asic1